Selenocysteinyl-tRNA(Sec) biosynthesis in Chlorobium phaeovibrioides (strain DSM 265 / 1930) (Prosthecochloris vibrioformis (strain DSM 265))

Class: Aminoacyl-tRNA biosynthesis

Sub-pathway: L-seryl-tRNA(Sec) from L-serine and tRNA(Sec)
Step 1 of 1: Serine--tRNA ligase, gene serS (Cvib_1182), UniProt A4SFD5, EC 6.1.1.11
  tRNA(Ser) + L-serine + ATP = L-seryl-tRNA(Ser) + AMP + diphosphate + H(+) [RHEA:12292]
  tRNA(Sec) + L-serine + ATP = L-seryl-tRNA(Sec) + AMP + diphosphate + H(+) [RHEA:42580]
  Location: Cytoplasm
  Function: Catalyzes the attachment of serine to tRNA(Ser). Is also able to aminoacylate tRNA(Sec) with serine, to form the misacylated tRNA L-seryl-tRNA(Sec), which will be further converted into selenocysteinyl-tRNA(Sec).
  Evidence for the pathway: by sequence model
